Organism: Mus musculus
Source: miRTarBase
Content: experimentally tested microRNA to target interactions; genes are those of the organism named

Weak evidence from HITS-CLIP, PMID 19536157 (1):
Shc4

Weak evidence from HITS-CLIP, PMID 21258322 (8):
- Gm7609 (predicted pseudogene 7609)
- Aim2 (absent in melanoma 2)
- Tbc1d8b (TBC1 domain family, member 8B)
- Ms4a6c (membrane-spanning 4-domains, subfamily A, member 6C)
- Maoa (monoamine oxidase A)
- Cnnm3 (cyclin M3)
- H2-Q4 (histocompatibility 2, Q region locus 4)
- Nkain3 (Na+/K+ transporting ATPase interacting 3)

Weak evidence from HITS-CLIP, PMID 23597149 (2):
- Zcchc9 (zinc finger, CCHC domain containing 9)
- Tns3 (tensin 3)

microRNA: mmu-miR-486b-5p
